# NADH-ubiquinone oxidoreductase chain 2 (gene MT-ND2, UniProt P03891, HMDBP00154); also called NADH dehydrogenase subunit 2

Organism: Homo sapiens
EC: 7.1.1.2
Location: Mitochondrion inner membrane; Multi-pass membrane protein
General function: Involved in NADH dehydrogenase (ubiquinone) activity
Specific function: Core subunit of the mitochondrial membrane respiratory chain NADH dehydrogenase (Complex I) that is believed to belong to the minimal assembly required for catalysis. Complex I functions in the transfer of electrons from NADH to the respiratory chain. The immediate electron acceptor for the enzyme is believed to be ubiquinone (By similarity).
Domains: Oxidored_q1 (PF00361), NADH_dehy_S2_C (PF06444)

## Reactions
QH2 + Acceptor = Ubiquinone-2 + Reduced acceptor (experimental data; R02166)

## Associated metabolites
NAD; NADH; Sulfide; Fe2+; FAD; QH2; Ubiquinone-1; Ubiquinone-2; Ubiquinol 8; Coenzyme Q10; QH(2)

## Pathways
Oxidative phosphorylation (map00190); Parkinson disease (map05012)

## Gene Ontology
Biological process: small molecule metabolic process; mitochondrial electron transport, NADH to ubiquinone
Cellular component: mitochondrial respiratory chain complex I; integral to membrane
Function: catalytic activity; oxidoreductase activity; oxidoreductase activity, acting on nadh or nadph; nadh dehydrogenase activity; nadh dehydrogenase (quinone) activity; nadh dehydrogenase (ubiquinone) activity
Molecular function: NADH dehydrogenase (ubiquinone) activity
Process: electron transport chain; metabolic process; generation of precursor metabolites and energy; respiratory electron transport chain; mitochondrial electron transport, nadh to ubiquinone; cellular metabolic process; atp synthesis coupled electron transport; oxidation reduction

## References
PMID 19690332, PMID 12611891, PMID 7219534, PMID 7530363, PMID 12949126, PMID 11130070, PMID 12840039, PMID 14760490, PMID 6260957, PMID 3921850, PMID 1900003, PMID 1757091, PMID 1732158, PMID 9461455, PMID 9475751, PMID 1370613